A KEGG ortholog group

Diseases:
- Infantile hypotonia with psychomotor retardation and characteristic facies (H01922)

Functional classification:
- KEGG Orthology (KO) > Brite Hierarchies > Protein families: signaling and cellular processes > Ion channels
- Ion channels > Voltage-gated cation channels > Sodium leak channel, non-selective

This ortholog is protein unc-80.
KEGG ortholog K24015
Symbol: UNC80

Genes in model organisms:
- Homo sapiens (human): UNC80
- Mus musculus (house mouse): Unc80
- Drosophila melanogaster (fruit fly): unc80
- Caenorhabditis elegans (nematode): unc-80
- Rattus norvegicus (rat): Unc80
- Danio rerio (zebrafish): unc80

Cross-references:
- TC: 1.A.1.11.15

References:
- Lu B et al. Peptide neurotransmitters activate a cation channel complex of NALCN and UNC-80. Nature 457:741-4 (2009) PMID:19092807
